MNXR143859: steviolbioside 3'-O-UDP glucosyltransferase

Reaction: UDP + H(+) + rebaudioside B = UDP-alpha-D-glucose + steviolbioside
Mass and charge balanced.
Compounds:
- UDP (MNXM1102128; chebi:58223), C9H11N2O12P2, charge -3, SMILES O=C1C=CN([C@@H]2O[C@H](COP(=O)([O-])OP(=O)([O-])[O-])[C@@H](O)[C@H]2O)C(=O)N1
- H(+) (MNXM1; mnx:PROTON), H, charge 1, SMILES [H+]
- rebaudioside B (MNXM741759; chebi:145013), C38H59O18, charge -1, SMILES C=C1C[C@@]23CC[C@H]4[C@@](C)(CCC[C@@]4(C)C(=O)[O-])[C@@H]2CC[C@]1(O[C@@H]1O[C@H](CO)[C@@H](O)[C@H](O[C@@H]2O[C@H](CO)[C@@H](O)[C@H](O)[C@H]2O)[C@H]1O[C@@H]1O[C@H](CO)[C@@H](O)[C@H](O)[C@H]1O)C3
- UDP-alpha-D-glucose (MNXM1364019; chebi:58885), C15H22N2O17P2, charge -2, SMILES O=C1C=CN([C@@H]2O[C@H](COP(=O)([O-])OP(=O)([O-])O[C@H]3O[C@H](CO)[C@@H](O)[C@H](O)[C@H]3O)[C@@H](O)[C@H]2O)C(=O)N1
- steviolbioside (MNXM1370773; chebi:145009), C32H49O13, charge -1, SMILES C=C1C[C@@]23CC[C@H]4[C@@](C)(CCC[C@@]4(C)C(=O)[O-])[C@@H]2CC[C@]1(O[C@@H]1O[C@H](CO)[C@@H](O)[C@H](O)[C@H]1O[C@@H]1O[C@H](CO)[C@@H](O)[C@H](O)[C@H]1O)C3
EC numbers: 2.4.1

The same reaction in each source database:
- MetaCyc RXN-13516 (steviolbioside 3'-O-UDP glucosyltransferase): UDP-alpha-D-glucose + steviolbioside => rebaudioside B + UDP + H+
- Rhea 61752: steviolbioside + UDP-alpha-D-glucose = rebaudioside B + UDP + H(+)
- ModelSEED rxn42126 (steviolbioside 3'-O-UDP glucosyltransferase): UDP-glucose + 13-O-beta-sophorosyl-steviol = UDP + rebaudioside B
